Lrrc4 (MGI:MGI:2182081)
GO-CAM causal activity model. Organism: Mus musculus.

Annotated activities:
- Lrrc4 acts causally upstream of or within synapse organization [direct assay: PMID 16980967]
- Lrrc4 acts causally upstream of or within excitatory synapse assembly [mutant phenotype: PMID 16980967]
- Lrrc4 acts causally upstream of or within postsynaptic density protein 95 clustering [direct assay: PMID 16980967]
- Lrrc4 has protein binding; input Ntng2 [physical interaction: PMID 16980967]
- Lrrc4 has protein binding; input Dlg2 [physical interaction: PMID 16980967]
- Lrrc4 has protein binding; input Dlg1 [physical interaction: PMID 16980967]
- Lrrc4 has protein binding; input Dlg3 [physical interaction: PMID 16980967]
- Lrrc4 has protein binding; input Dlg4 [physical interaction: PMID 16980967]
Other statements:
- Lrrc4 (located in dendritic spine (part of brain)) [direct assay: PMID 16980967]
- Lrrc4 (located in excitatory synapse (part of hippocampal neuron)) [direct assay: PMID 16980967]
- Lrrc4 (located in neuron spine (part of hippocampal neuron)) [direct assay: PMID 16980967]
- Lrrc4 (located in postsynaptic membrane (part of brain)) [direct assay: PMID 16980967]
- Lrrc4 (located in synapse (part of brain)) [direct assay: PMID 16980967]